Organism: Alkaliphilus metalliredigens (strain QYMF)

Member: Bifunctional protein GlmU, gene glmU (Amet_0156), UniProt A6TJM5, EC 2.7.7.23, 2.3.1.157
  alpha-D-glucosamine 1-phosphate + acetyl-CoA = N-acetyl-alpha-D-glucosamine 1-phosphate + CoA + H(+) [RHEA:13725]
  N-acetyl-alpha-D-glucosamine 1-phosphate + UTP + H(+) = UDP-N-acetyl-alpha-D-glucosamine + diphosphate [RHEA:13509]
  Cofactors: Mg(2+)
  Location: Cytoplasm
  Evidence for the pathway: by sequence model

Pathway: LPS lipid A biosynthesis (bacterial outer membrane biogenesis) in Alkaliphilus metalliredigens (strain QYMF).
